Organism: Homo sapiens
Source: DIANA-TarBase

Experimentally supported targets (232):
CCT4, PSMA6, NPC1, CYP1B1, LUZP1, ZSWIM6, EFHD2, DLGAP5, SLC7A11, KTN1, SF3B3, ETNK1, CHD6, SON, CMTR2, BTG3, CCND1, CELF1, SPAG9, PEDS1-UBE2V1, CDC25B, AMPD3, TMBIM6, ZFP36, GGNBP2,
ARID4A, GXYLT1, USP25, WARS2, PARD6B, ADAM9, KMT5B, ZNF358, SARAF, TPX2, USP46, RAP2B, CDYL, ARHGAP29, NOLC1, CDC42BPB, RASSF8, MTCH1, TMEM254, TNPO1, LTBP4, ABL2, NUP153, RAB14, GOLGA4,
H2AZ1, ZNF699, CDC42EP3, ZBTB38, STK4, LMNA, EIF2B4, FAM234A, PPIF, IL24, CAPZB, TM9SF1, TPR, ZC3H4, NAA20, BNIP3L, COLGALT1, ATP13A3, USP9X, GNB1, PSRC1, PTPRJ, SCARB2, KRAS, AFAP1,
EDEM1, AFG3L2, FIP1L1, GSE1, PEX5, RC3H2, PPIL4, AP1G1, ACAP2, TTPAL, DUSP16, ACLY, APEX1, SYNE2, ZNF655, RTCB, DHX16, LIMK2, KHSRP, NCKAP1, TRAPPC11, NAV1, DIAPH2, TNRC6B, PRKCA,
ARHGAP19, IST1, MTR, PDPK1, UHRF2, PLXNB2, PRRC2A, PRR14L, NECAP1, FBXW7, EDRF1, DNAJC16, TNFAIP3, NUDT21, ARL6IP1, KLF11, IRGQ, ZKSCAN5, RBM23, ABL1, ILK, KMT2C, SMIM8, KBTBD8, ABHD10,
KLHL9, ATL2, SRP68, SATB2, PRKCE, FAM78A, UBR5, EIF4G3, POMK, ITPKB, ARID5B, EIF3F, KIF2A, GNL1, FARP2, POU2F2, SNN, CRY2, WDHD1, AAR2, CITED2, SEC24B, E2F8, YAP1, GATM,
ZBTB1, SPTBN1, KDM5A, BICC1, CSNK1D, RAPGEF2, ZNF638, LSS, ASPH, RPL31, JAZF1, STRN, FRMD6, TRIM44, PARL, LDHB, SLIT2, NFKBIA, MID1, EFS, CEP104, GART, MGA, GNB2, C6orf120,
ALG9, LCOR, LIN9, PRPF8, MSN, PEG10, NABP1, CTR9, CALU, AKIRIN1, KLF10, NDUFC2, RAI14, APPBP2, HSP90B1, DCP1A, SETX, RSF1, TMEM59, HECTD1, FAS, ADNP, COL5A3, SEMA7A, ZNF121,
NOL10, EGR1, LONRF1, PDPR, ANKRD13C, PXDN, FNDC3A, EPAS1, CAV1, GLI3, CTNNB1, HIPK1, CCDC82, RBPMS2, WDR1, MAP1B, NR3C1, THBS1, TPM2, REL, DICER1, CEP170, SACS, MAVS, VEGFC,
MARS2, NAV2, KIFC3, KDM6B, PRKCSH, PYGL, DNAJC2

microRNA: hsa-miR-513a-5p
